Complex: Global genome repair CUL3-RAD7-RAD16-ELC1 ubiquitin ligase complex
Organism: Saccharomyces cerevisiae S288C
Complex Portal accession: CPX-1191
Also called: Global genome repair complex; GGR complex

A ubiquitin ligase complex required for optimal nucleotide excision repair following UV-induced DNA damage. Ubiquinates the DNA repair protein RAD4 (P14736), targeting it for degradation by the 26S proteasome following UV radiation. de novo protein synthesis subsequently restores RAD4 to pre-irradiation levels.

Gene Ontology: Cul3-RING ubiquitin ligase complex (GO:0031463); response to UV (GO:0009411); ubiquitin-protein transferase activity (GO:0004842); global genome nucleotide-excision repair (GO:0070911); ubiquitin-dependent protein catabolic process (GO:0006511)

Components:
RAD7 (DNA repair protein RAD7, UniProt P06779)
RAD16 (DNA repair protein RAD16, UniProt P31244)
CUL3 (Cullin-3, UniProt P53202)
ELC1 (Elongin-C, UniProt Q03071)

EC: 2.3.2
PDB structures: 5zb2
Evidence: physical interaction evidence used in manual assertion (ECO:0000353); intact:EBI-8508555
References: PMID 16675952